Pathway: flavonoid biosynthesis
Organism: Petunia hybrida (Petunia)

Class: Secondary metabolite biosynthesis

Member: Naringenin,2-oxoglutarate 3-dioxygenase, gene AN3, UniProt Q07353, EC 1.14.11.9
  a (2S)-flavan-4-one + 2-oxoglutarate + O2 = a (2R,3R)-dihydroflavonol + succinate + CO2 [RHEA:18621]
  Cofactors: Fe(2+), L-ascorbate
  Function: Catalyzes the 3-beta-hydroxylation of 2S-flavanones to 2R,3R-dihydroflavonols which are intermediates in the biosynthesis of flavonols, anthocyanidins, catechins and proanthocyanidins in plants.
Member: Chalcone--flavanone isomerase A, gene CHI1, UniProt P11650, EC 5.5.1.6
  a chalcone = a flavanone.
Member: Chalcone--flavanone isomerase B, gene CHI2, UniProt P11651, EC 5.5.1.6
  a chalcone = a flavanone.
Member: Chalcone--flavanone isomerase C, gene CHI3, UniProt Q9M5B3, EC 5.5.1.6
  a chalcone = a flavanone.
  Function: Catalyzes the intramolecular cyclization of bicyclic chalcones into tricyclic (S)-flavanones. Responsible for the isomerization of 4,2',4',6'-tetrahydroxychalcone (also termed chalcone) into naringenin (By similarity).
Member: Chalcone synthase A, gene CHSA, UniProt P08894, EC 2.3.1.74
  (E)-4-coumaroyl-CoA + 3 malonyl-CoA + 3 H(+) = 2',4,4',6'-tetrahydroxychalcone + 3 CO2 + 4 CoA [RHEA:11128]
  Function: The primary product of this enzyme is 4,2',4',6'-tetrahydroxychalcone (also termed naringenin-chalcone or chalcone) which can under specific conditions spontaneously isomerize into naringenin.
Member: Chalcone synthase B, gene CHSB, UniProt P22924, EC 2.3.1.74
  (E)-4-coumaroyl-CoA + 3 malonyl-CoA + 3 H(+) = 2',4,4',6'-tetrahydroxychalcone + 3 CO2 + 4 CoA [RHEA:11128]
Member: Chalcone synthase D, gene CHSD, UniProt P22925, EC 2.3.1.74
  (E)-4-coumaroyl-CoA + 3 malonyl-CoA + 3 H(+) = 2',4,4',6'-tetrahydroxychalcone + 3 CO2 + 4 CoA [RHEA:11128]
Member: Chalcone synthase F, gene CHSF, UniProt P22926, EC 2.3.1.74
  (E)-4-coumaroyl-CoA + 3 malonyl-CoA + 3 H(+) = 2',4,4',6'-tetrahydroxychalcone + 3 CO2 + 4 CoA [RHEA:11128]
  Function: The primary product of this enzyme is 4,2',4',6'-tetrahydroxychalcone (also termed naringenin-chalcone or chalcone) which can under specific conditions spontaneously isomerize into naringenin.
Member: Chalcone synthase G, gene CHSG, UniProt P22927, EC 2.3.1.74
  (E)-4-coumaroyl-CoA + 3 malonyl-CoA + 3 H(+) = 2',4,4',6'-tetrahydroxychalcone + 3 CO2 + 4 CoA [RHEA:11128]
Member: Chalcone synthase J, gene CHSJ, UniProt P22928, EC 2.3.1.74
  (E)-4-coumaroyl-CoA + 3 malonyl-CoA + 3 H(+) = 2',4,4',6'-tetrahydroxychalcone + 3 CO2 + 4 CoA [RHEA:11128]
  Function: The primary product of this enzyme is 4,2',4',6'-tetrahydroxychalcone (also termed naringenin-chalcone or chalcone) which can under specific conditions spontaneously isomerize into naringenin.
Member: Flavonoid 3'-monooxygenase, gene CYP75B2, UniProt Q9SBQ9, EC 1.14.14.82
  a 3'-unsubstituted flavone + reduced [NADPH--hemoprotein reductase] + O2 = a 3'-hydroxyflavone + oxidized [NADPH--hemoprotein reductase] + H2O + H(+) [RHEA:16337]
  Cofactors: heme
  Location: Endoplasmic reticulum membrane; Single-pass type III membrane protein
  Function: Catalyzes the 3'-hydroxylation of the flavonoid B-ring to the 3',4'-hydroxylated state. Convert naringenin to eriodictyol and dihydrokaempferol to dihydroquercetin.
Member: Flavonol synthase/flavanone 3-hydroxylase, gene FL, UniProt Q07512, EC 1.14.11.9, 1.14.20.6
  a (2R,3R)-dihydroflavonol + 2-oxoglutarate + O2 = a flavonol + succinate + CO2 + H2O [RHEA:21088]
  a (2S)-flavan-4-one + 2-oxoglutarate + O2 = a (2R,3R)-dihydroflavonol + succinate + CO2 [RHEA:18621]
  Cofactors: L-ascorbate, Fe cation
  Location: Cytoplasm
  Function: Catalyzes the formation of flavonols from dihydroflavonols. It can act on dihydrokaempferol to produce kaempferol, on dihydroquercetin to produce quercitin and on dihydromyricetin to produce myricetin.
